Curated chemical-gene interactions, Comparative Toxicogenomics Database
Organism: Delphinapterus leucas

The compound results in increased expression of protein:
- CYP1A1 (PMID 16263517)

Compound: Polychlorinated Biphenyls (MeSH D011078)
